Enzyme: angiotensin-converting enzyme 2
EC 3.4.17.23
Class: Hydrolases > Acting on peptide bonds (peptidases) > Metallocarboxypeptidases
Also called: ACE-2; ACE2; hACE2; angiotensin converting enzyme 2; angiotensin converting enzyme-2; Tmem27

[Reaction]
  angiotensin II + H2O = angiotensin-(1--7) + L-phenylalanine

[Reactions in KEGG]
  Angiotensin II + H2O <=> Angiotensin (1-7) + L-Phenylalanine (R09535)

[Substrates]
  angiotensin II; H2O

[Products]
  angiotensin-(1--7); L-phenylalanine

[Comment]
  A transmembrane glycoprotein with an extracellular catalytic domain. Angiotensin-converting enzyme 2 functions as a carboxypeptidase, cleaving a single C-terminal residue from a distinct range of substrates [2]. Catalytic efficiency is 400-fold higher with angiotensin II (1--8) as a substrate than with angiotensin I (1--10). Angiotensin-converting enzyme 2 also efficiently hydrolyses des-Arg9-bradykinin, but it does not hydrolyse bradykinin [1]. In peptidase family M2.

[Orthologs]
  angiotensin-converting enzyme 2 (ACE2, ACEH, K09708): human ACE2

[History]
  EC 3.4.17.23 created 2009

[References]
  Vickers C et al. Hydrolysis of biological peptides by human angiotensin-converting enzyme-related  carboxypeptidase. J Biol Chem 277:14838-43 (2002) PMID:11815627
  Lambert DW et al. Angiotensin-converting enzyme 2 and new insights into the renin-angiotensin system. Biochem Pharmacol 75:781-6 (2008) PMID:17897633
  Towler P et al. ACE2 X-ray structures reveal a large hinge-bending motion important for inhibitor binding and catalysis. J Biol Chem 279:17996-8007 (2004) PMID:14754895
